Reaction: citramalate (MNXM1364397) = Citraconate (MNXM727489) + H2O (WATER)
Not balanced or not checked.
Compounds:
- citramalate (MNXM1364397; chebi:13997), C5H6O5, charge -2, SMILES CC(O)(CC(=O)[O-])C(=O)[O-]
- Citraconate (MNXM727489; biggM:citac)
- H2O (WATER; mnx:WATER), H2O, charge 0, SMILES [H]O[H]

The same reaction in each source database:
- BiGG: H2O H2O + Citraconate = Citramalate

Names: Citramalate dehydratase

Source identifiers: BiGG CITCIa
MetaNetX MNXR96729
